TP73: innate immunity interactions
Curated in InnateDB. Organism: Homo sapiens.

PIN1 physically associates with TP73 (physical association). coimmunoprecipitation, epithelial cell, osteosarcoma cell line, PMID 15175157
TP73 physically associates with TP53AIP1 (physical association; TP53AIP1 DNA). chromatin immunoprecipitation assay, epithelial cell, osteosarcoma cell line, PMID 15175157